RHEA:73511: 8-hydroxysalvigenin + 2-oxoglutarate + O2 = pilosin + formaldehyde + succinate + CO2

Left side:
- 8-hydroxysalvigenin: CHEBI:192704; formula C18H16O7, charge 0; SMILES COc1ccc(-c2cc(=O)c3c(O)c(OC)c(OC)c(O)c3o2)cc1
- 2-oxoglutarate [2-oxoglutarate(2−)]: CHEBI:16810; formula C5H4O5, charge -2; SMILES O=C([O-])CCC(=O)C(=O)[O-]
- O2 [dioxygen]: CHEBI:15379; formula O2, charge 0; SMILES O=O
Right side:
- pilosin: CHEBI:174456; formula C17H14O7, charge 0; SMILES COc1ccc(-c2cc(=O)c3c(O)c(OC)c(O)c(O)c3o2)cc1
- formaldehyde: CHEBI:16842; formula CH2O, charge 0; SMILES C=O
- succinate [succinate(2−)]: CHEBI:30031; formula C4H4O4, charge -2; SMILES O=C([O-])CCC(=O)[O-]
- CO2 [carbon dioxide]: CHEBI:16526; formula CO2, charge 0; SMILES O=C=O
Reaction SMILES (left to right): COC1=CC=C(C2=CC(=O)C3=C(O2)C(O)=C(OC)C(OC)=C3O)C=C1.O=C([O-])CCC(=O)C(=O)[O-].O=O>>COC1=CC=C(C2=CC(=O)C3=C(O)C(OC)=C(O)C(O)=C3O2)C=C1.[H]C([H])=O.O=C([O-])CCC(=O)[O-].O=C=O
Status: approved, chemically balanced.
Cross-references: MetaCyc RXN-14656

Enzymes curated in Swiss-Prot (1 proteins, 1 organisms):
- Ocimum basilicum (Sweet basil): F7ODM1, Oxoglutarate-dependent flavonoid 7-O-demethylase 1 (A0A0B6CGH9; physiological direction left-to-right; experimental; PMID:25378691)

Literature: PMID:25378691
